L-histidine degradation into L-glutamate in Legionella pneumophila (strain Lens)

Class: Amino-acid degradation

Sub-pathway: N-formimidoyl-L-glutamate from L-histidine
Step 1 of 3: Histidine ammonia-lyase, gene hutH (lpl1331), UniProt Q5WWW8, EC 4.3.1.3
  L-histidine = trans-urocanate + NH4(+) [RHEA:21232]
  Location: Cytoplasm
  Evidence for the pathway: by sequence model
Step 3 of 3: Imidazolonepropionase, gene hutI (lpl0748), UniProt Q5WYI8, EC 3.5.2.7
  4-imidazolone-5-propanoate + H2O = N-formimidoyl-L-glutamate [RHEA:23660]
  Cofactors: Zn(2+), Fe(3+)
  Location: Cytoplasm
  Function: Catalyzes the hydrolytic cleavage of the carbon-nitrogen bond in imidazolone-5-propanoate to yield N-formimidoyl-L-glutamate. It is the third step in the universal histidine degradation pathway.
  Evidence for the pathway: by sequence model

Sub-pathway: L-glutamate from N-formimidoyl-L-glutamate (hydrolase route)
Step 1 of 1: Formimidoylglutamase, gene hutG (lpl0746), UniProt Q5WYJ0, EC 3.5.3.8
  N-formimidoyl-L-glutamate + H2O = formamide + L-glutamate [RHEA:22492]
  Cofactors: Mn(2+)
  Evidence for the pathway: by sequence model
